MNXR201772: reaction in the MetaNetX namespace

Reaction: S-adenosyl-L-homocysteine (MNXM1102167) + 1-hydroxy-6-methoxyphenazine N(5),N(10)-dioxide (MNXM1377727) = S-adenosyl-L-methionine (MNXM1363767) + 1,6-dihydroxyphenazine N(5),N(10)-dioxide (MNXM1377726)
Mass and charge balanced.
Compounds:
- S-adenosyl-L-homocysteine (MNXM1102167; chebi:57856), C14H20N6O5S, charge 0, SMILES NC1=NC=NC2=C1N=CN2[C@@H]1O[C@H](CSCC[C@H]([NH3+])C(=O)[O-])[C@@H](O)[C@H]1O
- 1-hydroxy-6-methoxyphenazine N(5),N(10)-dioxide (MNXM1377727; chebi:192373), C13H9N2O4, charge -1, SMILES COC1=CC=CC2=C1[N+]([O-])=C1C=CC=C([O-])C1=[N+]2[O-]
- S-adenosyl-L-methionine (MNXM1363767; chebi:59789), C15H23N6O5S, charge 1, SMILES C[S+](CC[C@H]([NH3+])C(=O)[O-])C[C@H]1O[C@@H](N2C=NC3=C2N=CN=C3N)[C@H](O)[C@@H]1O
- 1,6-dihydroxyphenazine N(5),N(10)-dioxide (MNXM1377726; chebi:192372), C12H6N2O4, charge -2, SMILES [O-]C1=CC=CC2=C1[N+]([O-])=C1C=CC=C([O-])C1=[N+]2[O-]

The same reaction in each source database:
- Rhea 72639: 1,6-dihydroxyphenazine N(5),N(10)-dioxide + S-adenosyl-L-methionine = 1-hydroxy-6-methoxyphenazine N(5),N(10)-dioxide + S-adenosyl-L-homocysteine
